Synthesis pathway of ET-2 from mRNA through intermediates to mature peptide
Endothelin-2, the forgotten isoform: emerging role in the cardiovascular system, ovarian development, immunology and cancer. Lowell Ling, et al. Br J Pharmacol. 2013 Jan;168(2):283-295. PMC3572556, Figure 2

Possible Homo sapiens genes, matched automatically to the figure's text: ECE2, EDN2, ECE1
